The Cytotoxin-associated Gene Product (CagA) Family (TC 9.B.101)
============================================================

Transporter Classification Database family. Class 9: Incompletely Characterized Transport Systems; subclass 9.B: Putative transport proteins. 3 transport systems.

9.B.101.1.1  Cytotoxin-associated gene product, CagA. It may mediate carcinogenesis in the human stomach (Sibony and Jones, 2012). (May be related to VacA and other Cag pathogenicity island proteins (Gangwer et al., 2010)).
Example: CagA of Helicobacter pylori (O07910) [Bacteria]
Protein: O07910 - CagA - Helicobacter pylori
PMIDs: 11139216
Pfam: PF03507

9.B.101.2.1  Uncharacterized protein of 1272 aas, sharing a C-terminal repeat sequence with CagA.
Example: UP of Podarcis muralis [Eukaryota, Metazoa, Chordata]
Protein: XP_028573429.1 - uncharacterized protein LOC114590935 - Podarcis muralis

9.B.101.3.1  Uncharacterized protein of 376 aas
Example: UP of Bacteroides coprocola [Bacteria, Bacteroidota]
Protein: EDU99479.1 - RmuC domain protein - Bacteroides coprocola DSM 17136 - 3 TMS